Increased activation, Nuclear factor kappa B (NF-kB) leads to Increased Pro-inflammatory mediators
Key event relationship 2432, AOP-Wiki
Upstream event: Increased activation, Nuclear factor kappa B (NF-kB)
Downstream event: Increased Pro-inflammatory mediators

Part of:
- Dysregulated prolonged Toll Like Receptor 9 (TLR9) activation leading to Multi Organ Failure involving Acute Respiratory Distress Syndrome (ARDS) (AOP 377)